SynGO synapse annotation of Stxbp5l
Organism: Mus musculus
Type: Gene Ontology causal activity model
Rationale: enhanced spontaneous acetylcholine release frequency and faster depression of muscle motor endplate potentials during repetitive stimulation in tom2 null mutant mice. Experimental description: m&m
Gene products: Stxbp5l

Annotated activities:
1. activity of Stxbp5l [PMID 24744148]
   part of: regulation of synaptic vesicle exocytosis (occurs in neuromuscular junction) [PMID 24744148]